Pathway figure: Schematic diagram summarizing different aspects of neutrophil diapedesis in response to FMLP
Paper: Neutrophils Emigrate from Venules by a Transendothelial Cell Pathway in Response to FMLP . Dian Feng, et al. J Exp Med. 1998 Mar 16;187(6):903-915. PMC2212194, F8

Caption: Schematic diagram summarizing different aspects of neutrophil diapedesis in response to FMLP. In A, neutrophil n1 extends a cytoplasmic process that forms contact with a thinned portion of EC e1 as in Fig. , A and B; in B–D n1 has progressed through e1, the underlying basal lamina (bl) and a pericyte (p1). This pattern of near-simultaneous trans-migration through endothelium as well as other components of the vascular wall is illustrated in Fig. C, but was less common than that exhibited by neutrophils n2 and n3 that, after crossing the EC barrier, paused for a time before progressing farther. In A, n2 initially makes contact with the endothelial surface with two processes, as in Fig. B; one of these becomes dominant and leads the way as the neutrophil begins to traverse EC e2 in B, again as in Fig. B. Having crossed the endothelial cell barrier, n2 does not immediately progress through the basal lamina; instead it remains covered over for a time (C and D) by a thin overlying rim of flattened EC cytoplasm (as in Fig. , arrowheads) and Fig. D) before extending a pseudopod through the basal lamina and underlying pericyte in D. As it progresses through e2 (C and D), it is embraced by cytoplasmic processes that extend from abluminal portions of both e2 and an adjacent EC, e1 (as in Fig. ). Transmigration of n3 is similar to that of n1 and n2, except that n3 persists for a longer time in the subendothelial space superficial to the basal lamina. n3 in A corresponds to the neutrophil marked by a long arrow in Fig. ; n3 in C and D models neutrophils illustrated in Fig. , arrowheads and Fig. A and D. Extravasation of all three neutrophils is transendothelial and inter-EC junctions remain closed.
